Caption: . Plausible Pathway for the Formation of 15a–c (Anion Cl– or BArF4– is Omitted for Clarity).
Paper: Synthesis, Structures, and Reactivity of Single and Double Cyclometalated Complexes Formed by Reactions of [Cp*MCl2]2 (M = Ir and Rh) with Dinaphthyl Phosphines. Shaowei Zhang, et al. ACS Omega. 2018 Apr 30;3(4):4522-4533. PMC6641399, S11
Pathway figure: Synthesis, Structures, and Reactivity of Single and Double Cyclometalated Complexes Formed by Reactions of [Cp*MCl2]2 (M = Ir and Rh) with Dinaphthyl Phosphines
